EC 2.3.1.21: carnitine O-palmitoyltransferase

Reaction catalysed:
- (R)-carnitine + hexadecanoyl-CoA = O-hexadecanoyl-(R)-carnitine + CoA
Comments:
- Broad specificity to acyl group, over the range C8 to C18; optimal activity with palmitoyl-CoA (cf. EC 2.3.1.7 and EC 2.3.1.137).
Class: Transferases (EC 2.-.-.-) > Acyltransferases (EC 2.3.-.-) > Transferring groups other than amino-acyl groups (EC 2.3.1.-)
Rhea reactions: (R)-carnitine + hexadecanoyl-CoA = O-hexadecanoyl-(R)-carnitine + CoA (RHEA:12661)
Pathways recorded on its proteins:
- Lipid metabolism; fatty acid beta-oxidation (17)

Swiss-Prot proteins (17 in 10 organisms):
- Bos taurus (Bovine): CPT1B (Q58DK1), CPT2 (Q2KJB7)
- Danio rerio (Zebrafish) (Brachydanio rerio): cpt2 (Q5U3U3)
- Equus caballus (Horse): CPT1A (Q68Y62)
- Homo sapiens (Human): CPT1A (P50416), CPT1B (Q92523), CPT2 (P23786)
- Macaca fascicularis (Crab-eating macaque) (Cynomolgus monkey): CPT2 (Q60HG9)
- Mus musculus (Mouse): Cpt1a (P97742), Cpt1b (Q924X2), Cpt2 (P52825)
- Rattus norvegicus (Rat): Cpt1a (P32198), Cpt1b (Q63704), Cpt2 (P18886)
- Sus scrofa (Pig): CPT1B (Q8HY46)
- Xenopus laevis (African clawed frog): cpt2 (Q7ZXE1)
- Xenopus tropicalis (Western clawed frog) (Silurana tropicalis): cpt2 (Q6P4X5)
